Relations of Homo sapiens CXXC1P1 in Comparative Toxicogenomics Database, through Pathway Commons

CXXC1P1 is affected by bisphenol F [PMID 31601247]; fulvestrant [PMID 31601247].